Relations of Homo sapiens STX7 in PANTHER, through Pathway Commons
The pairs below are inferred automatically from reactions and complexes. Any citations are for those, not for the pair itself.

STX7 catalyses a step that follows the step catalysed by DDC.
STX7 catalyses a step that precedes the step catalysed by COMT; MAOA; MAOB.